Category: Osteitis Fibrosa Disseminata
Organism: Homo sapiens
Source: DisGeNet, disease

Members (2):
- FOS, TRIM37